Protein (cpd11463) in ModelSEED biochemistry

formula C4H6N2O3R2, charge 0, mass 131.0

KEGG C00017

Formed in:
- 0.4928 L-Glutamate + 0.7723 Glycine + 0.5051 L-Alanine + 0.6114 L-Lysine + 0.2801 L-Aspartate + 0.3653 L-Arginine + 0.4928 L-Glutamine + 0.4091 L-Serine + 0.2145 L-Methionine + 0.1028 L-Tryptophan + 0.3329 L-Phenylalanine + 0.2097 L-Tyrosine + 0.1073 L-Cysteine + 0.6555 L-Leucine + 0.1546 L-Histidine + 0.3041 L-Proline + 0.2801 L-Asparagine + 0.5807 L-Valine + 0.3526 L-Threonine + 0.5107 L-Isoleucine <=> Protein (rxn05296)
- H2O + Phosphoprotein <=> Phosphate + Protein (rxn05782, EC 3.1.3.16)
- 4.2 ATP + 0.05 L-Lysyl-tRNA + 0.13 L-Alanyl-tRNA + 0.07 L-Leucyl-tRNA + 0.03 L-Arginyl-tRNA + 0.04 Gln-tRNA(Gln) + 0.2 Glycyl-tRNA(Gly) + 0.02 L-Methionyl-tRNA + 0.04 L-Seryl-tRNA(Ser) + 0.08 L-Valyl-tRNA(Val) + 0.04 L-Prolyl-tRNA(Pro) + 0.02 L-Tyrosyl-tRNA(Tyr) + 0.04 L-Aspartyl-tRNA(Asp) + 0.04 L-Glutamyl-tRNA-Glu + 0.01 L-Histidyl-tRNA(His) + 0.05 L-Threonyl-tRNA(Thr) + 0.02 L-Cysteinyl-tRNA(Cys) + 0.05 L-Isoleucyl-tRNA(Ile) + 0.04 Asn-tRNA(Asn) + 0.02 L-Phenylalanyl-tRNA(Phe) + 0.01 L-Tryptophanyl-tRNA(Trp) <=> 4.2 ADP + 4.2 Phosphate + 0.0988 Protein + 0.02 tRNA(Tyr) + 0.13 tRNA(Ala) + 0.03 tRNA(Arg) + 0.04 tRNA(Asn) + 0.04 tRNA(Asp) + 0.02 tRNA(Cys) + 0.04 tRNA(Gln) + 0.04 tRNA-Glu + 0.2 tRNA(Gly) + 0.01 tRNA(His) + 0.05 tRNA(Ile) + 0.07 tRNA(Leu) + 0.05 tRNA(Lys) + 0.02 tRNA(Met) + 0.02 tRNA(Phe) + 0.04 tRNA(Pro) + 0.04 tRNA(Ser) + 0.05 tRNA(Thr) + 0.01 tRNA(Trp) + 0.08 tRNA(Val) (rxn12192)
- 1.527 L-Glutamate + 0.044 Glycine + 1.153 L-Alanine + 5.7e-05 L-Lysine + 0.414 L-Aspartate + 0.096 L-Arginine + 0.612 L-Serine + 0.123 L-Methionine + 0.004 L-Tryptophan + 0.313 L-Phenylalanine + 0.244 L-Tyrosine + 1.509 L-Leucine + 0.091 L-Histidine + 0.762 L-Proline + 0.249 L-Valine + 0.175 L-Threonine + 0.464 L-Isoleucine + 0.031 L-Cystine <=> Protein (rxn31601)
Consumed in:
- ATP + Protein <=> ADP + Phosphoprotein (rxn05781, EC 2.7.11.1, 2.7.11.10)
- Protein <=> L-Alanyl-tRNA (rxn05783)
- Protein <=> L-Leucyl-tRNA (rxn05784)
- Protein <=> L-Arginyl-tRNA (rxn05785)
- Protein <=> L-Valyl-tRNA(Val) (rxn05786)
- Protein <=> L-Glutamyl-tRNA-Glu (rxn05787)
- Protein <=> L-Isoleucyl-tRNA(Ile) (rxn05788)
- Protein <=> L-Selenocysteinyl-tRNA(Ser) (rxn05789)
- Protein <=> Selenomethionyl-tRNA(Met) (rxn05790)
- UDP-N-acetylglucosamine + Protein <=> UDP + 4-N-(N-Acetyl-D-glucosaminyl)-protein (rxn05837, EC 2.4.1.94)
- ATP + Protein + Acid <=> PPi + AMP + Acyl-protein thiolester (rxn05997, EC 6.2.1.19)
- Palmitate + Protein <=> H2O + Palmitoyl-protein (rxn06032, EC 3.1.2.22)
- ADPglucose + Protein <=> ADP + alpha-D-Glucosyl-protein (rxn06164, EC 2.4.1.113)
- Protein + Dolichyl D-xylosyl phosphate <=> H+ + Dolichyl phosphate + D-Xylosylprotein (rxn06363, EC 2.4.2.33)
- Protein + L-Leucyl-tRNA <=> tRNA + L-Leucyl-protein (rxn06491, EC 2.3.2.6)
- Protein + L-Arginyl-tRNA <=> tRNA + L-Arginyl-protein (rxn06511, EC 2.3.2.8)
- Protein + Dolichyl phosphate D-mannose <=> H+ + Dolichyl phosphate + O-D-Mannosylprotein (rxn06575, EC 2.4.1.109)
- N6,N6,N6-Trimethyl-L-lysine + Protein <=> H2O + Protein N6,N6,N6-trimethyl-L-lysine (rxn06646, EC 3.4.-.-)
- ATP + Protein + Acid <=> PPi + AMP + Acyl-protein thioester (rxn11555, EC 6.2.1.19)
- N6,N6,N6-Trimethyl-L-lysine + 2 Protein <=> 2 H2O + Protein N6,N6,N6-trimethyl-L-lysine (rxn11598, EC 3.4.-.-)
- Protein + L-Arginyl-tRNA <=> H+ + L-Arginyl-protein + tRNA(Arg) (rxn11996, EC 2.3.2.8)
- Protein + UDP-GLUCOSE <=> UDP + CPD-8540 (rxn27511, EC 2.4.1.112)
- 6.799 Protein + 0.781 Amino acid + 0.061 Nucleic_acids <=> Nitrogenous compounds (rxn31598)
- Protein + L-Leucyl-tRNA <=> tRNA(Leu) + L-Leucyl-protein (rxn39425)
- Protein + L-Arginyl-tRNA <=> tRNA(Arg) + L-Arginyl-protein (rxn39429)